Pathway figure: DNA methylation regulates the PI3K/PTEN/AKT/mTOR signaling pathway in the resistance to therapy in cancer
Paper: Role of DNA Methylation in the Resistance to Therapy in Solid Tumors. Susana Romero-Garcia, et al. Front Oncol. 2020;10:1152. PMC7426728, F2
Automatic matches of the figure's words to Homo sapiens gene names (unchecked): PTEN, BAD, DEPTOR, MTOR, SALL2, DNMT3B, TGFBI

Caption: DNA methylation regulates the PI3K/PTEN/AKT/mTOR signaling pathway in the resistance to therapy in cancer. (Left) PI3K induces the phosphorylation and activation of AKT/mTOR. This transduction signal begins with the activation of the membrane tyrosine kinase receptors (RTKs) or G-protein-coupled receptors, which promotes the change of phosphatidylinositol (4,5)-bisphosphate (PIP2) in phosphatidylinositol (3-5)-trisphosphate (PIP3). The activation of PI3K (phosphoinositide-3-kinase) is regulated by the phosphatase and tensin homolog (PTEN) by dephosphorylating PIP3 into PIP2. (Right) We show the aberrant methylation of the PTEN, Spalt-like transcription factor 2 (SALL2), transforming growth factor beta-induced protein (TGFB1), and Lysine (K)-specific demethylase 5A (KDM5A) genes through the high expression of methyltransferase (DNMT3B), s-adenosylmethionine (SAM), H3K27me3, H3K9me2, and H3K4me3, promoting a continued activation of the PI3K/AKT/mTOR signaling pathway associated with resistance therapy in solid tumors. , phosphorylation; ↑, increase; ↓, decrease; , methylation, , radiotherapy.
